Type: metabolite

Targets:
- TRPA1 [TRPA1] (activator, activation, selective; pEC50 4.1; human; PMID 17970723)
- TRPA1 [Trpa1] (activator, activation, selective; pEC50 2.9; mouse; PMID 17970723)
- TRPV6 [TRPV6] (activator, activation; pEC50 6.7; human; PMID 35705057)

Ligand: acetaldehyde